pyrrolnitrin biosynthesis

Source: MetaCyc pathway diagram

Processes:
1. FADH2 + chloride + trp + O2 => 7-chloro-L-tryptophan + FAD + 2 H2O
   catalysed by: RebH; PrnA
2. 7-chloro-L-tryptophan + O2 + A(H2) => monodechloroaminopyrrolnitrin + A + 2 H2O + CO2
   catalysed by: PrnB
3. monodechloroaminopyrrolnitrin + FADH2 + chloride + O2 => 2 H2O + aminopyrrolnitrin + FAD
   catalysed by: PrnC
4. aminopyrrolnitrin + H+ + 2 O2 + NAD(P)H => pyrrolnitrin + NAD(P)+ + 2 H2O
   catalysed by: PrnD

Identifier: PWY-6831
